A compound

Properties
Formula: C20H25O9SR

Classification
Lipids > FA  Fatty acyls > FA07 Fatty esters > FA0706 Fatty acyl ACPs

The compound described above: 9-Hydroxy-3,5,7,11,13,15,17-octaoxo-eicosanoyl-[acp]
KEGG compound C12362

Cross-references
PubChem: 582752
ChEBI: 31150
